Arabidopsis thaliana: enzymatic reactions outside pathways, EC 6.2

Source: AraCyc

Reactions:
- octanoate + a soluble [acyl-carrier protein] + ATP => an octanoyl-[acp] + AMP + pyrophosphate (EC 6.2.1.47; RXN-5741)
   enzyme: acyl-ACP synthetase, encoded by AT4G14070
- a long-chain fatty acid + a soluble [acyl-carrier protein] + ATP => a long-chain acyl-[acyl-carrier protein] + AMP + pyrophosphate (EC 6.2.1.20; ACYLACPSYNTH-RXN)
   enzyme: long-chain-fatty-acid--[acyl-carrier-protein] ligase, encoded by AT3G23790
   enzyme: acyl-ACP synthetase, encoded by AT4G14070
- ATP + 3-methylbutanoate + coenzyme A => pyrophosphate + AMP + 3-methylbutanoyl-CoA (EC 6.2.1.1; RXN-18446)
   enzyme: acetate--CoA ligase, encoded by AT1G76290, AT2G17650
- an [E1 NEDD8-activating enzyme]-L-cysteine + a [NEDD8] C-terminal glycine + ATP => an [E1 NEDD8-activating enzyme]-S-[NEDD8 protein]-yl-L-cysteine + AMP + pyrophosphate (EC 6.2.1.64; RXN-18742)
   enzyme: E1 NEDD8-activating enzyme, encoded by AT1G05180, AT2G32410, AT3G25880, AT5G19180
- 3-(methylsulfanyl)propanoate + coenzyme A + ATP => 3-(methylsulfanyl)propanoyl-CoA + AMP + pyrophosphate (EC 6.2.1.44; RXN-12571)
   enzyme: 3-(methylthio)propionate--CoA ligase, encoded by AT2G17650
- benzoate + coenzyme A + ATP => benzoyl-CoA + pyrophosphate + AMP (EC 6.2.1.25; BENZOATE--COA-LIGASE-RXN)
   enzyme: benzoate-CoA ligase, encoded by AT1G65880; evidence: PMID 17651367. Note: Mutant analysis indicated that BZO1 (AT1G65880) is required for the biosynthesis of seed benzoyloxyglucosinolate.
   enzyme: benzoate-CoA ligase, encoded by AT1G65890, AT1G68270
- L-cysteine + HctE-PCP2-Domain + ATP => Cys-HctE-PCP2 + AMP + pyrophosphate (EC 6.2.1.69; RXN-23061)
   enzyme: L-cysteine--[L-cysteinyl-carrier protein] ligase, encoded by AT1G02020
